Organism: Homo sapiens

Regulation collected from pathway and interaction resources:
1. DZIP3 (E3 ubiquitin-protein ligase DZIP3) activates [this gene product] [SIGNOR; PMID 18206970]
2. SLBP (Histone RNA hairpin-binding protein) activates [this gene product] [SIGNOR; PMID 19155325]
3. FOXP3 (Forkhead box protein P3) regulates transcription of [this gene product] [HTRIdb; PMID 20554955]
4. Monoubiquitination at Lys119 by DZIP3 [SIGNOR; PMID 18206970]
5. Binding partners, no direction known: TFAP2B [HPRD, SPIKE; PMID 16169070]

Intercellular roles and location: ecm, intracellular

Target: H2AC6
Identifier: Q93077
Protein name: Histone H2A type 1-C